111In-DOTA-TOC
Homo sapiens, Comparative Toxicogenomics Database, MeSH C507387

111In-DOTA-TOC binds to protein:
- SSTR2 (PMID 10353735)
